Identification of Radioactive Iodine Refractory Differentiated Thyroid Cancer
Identification of Radioactive Iodine Refractory Differentiated Thyroid Cancer. Zhuan-Zhuan Mu, et al. Chonnam Med J. 2019 Sep;55(3):127-135. PMC6769251, F2

. The mechanism of BRAFV600E mutation negatively regulates sodium iodide symporter (NIS) and Integrin targeted imaging. On the one hand, BRAFV600E mutation promotes NIS silence by histone deacetylation (HDAC) of NIS promoter, on the other hand, BRAFV600E mutation promotes the secretion of transforming growth factor β (TGFβ), which, through the activation of SMADs and consequent impairment of the thyroid-gene transcription factor PAX8. BRAF oncoprotein can activate ERK1/2 signal through mitogen-activated protein kinase (MAPK) pathway, then thrombospondin-1 (TSP-1) was upregulated, TSP-1 further positively regulates the expression of integrin, which in turn increases the level of ERK1/2 signal, forming a positive feedback.
